2-cyclopentyl-5-(5-isoquinolylsulfonyl)-6-nitro-1H-benzo(D)imidazole
Homo sapiens, Comparative Toxicogenomics Database, MeSH C436284

2-cyclopentyl-5-(5-isoquinolylsulfonyl)-6-nitro-1H-benzo(D)imidazole results in decreased cleavage of protein:
- PARP1 (PMID 11478917)

Interactions in context:
- 2-cyclopentyl-5-(5-isoquinolylsulfonyl)-6-nitro-1H-benzo(D)imidazole inhibits the reaction [Colchicine results in increased expression of CELF2 mRNA] (PMID 11478917)
- 2-cyclopentyl-5-(5-isoquinolylsulfonyl)-6-nitro-1H-benzo(D)imidazole inhibits the reaction [Acrylamide results in increased phosphorylation of PTK2 protein] (PMID 11478917)
- 2-cyclopentyl-5-(5-isoquinolylsulfonyl)-6-nitro-1H-benzo(D)imidazole inhibits the reaction [Acrylamide results in increased phosphorylation of PTK2B protein] (PMID 11478917)
- 2-cyclopentyl-5-(5-isoquinolylsulfonyl)-6-nitro-1H-benzo(D)imidazole inhibits the reaction [Colchicine results in increased phosphorylation of PTK2B protein] (PMID 11478917)
